Source: MetaCyc pathway diagram

Processes:
1. NAD+ + β-D-galacturonate => H+ + D-galactaro-1,5-lactone + NADH
   catalysed by: Udh (inhibited by AMP, NADH, p-chloromercuribenzoate, adenosine, NADPH, ATP, cyclic-AMP, adenine, ADP, N-ethylmaleimide, Hg2+); Udh
2. D-galactaro-1,5-lactone => D-galactaro-1,4-lactone
   catalysed by: Gli
3. D-galactaro-1,4-lactone => H+ + 5-dehydro-4-deoxy-D-glucarate
   catalysed by: Gci
4. 5-dehydro-4-deoxy-D-glucarate + H+ => H2O + CO2 + 2,5-dioxopentanoate
   catalysed by: 5-dehydro-4-deoxy-D-glucarate dehydratase (inhibited by iodoacetate, iodoacetamide, p-chloromercuriphenylsulfonate); KdgD
5. 2,5-dioxopentanoate + H2O + NADP+ => NADPH + 2-oxoglutarate + 2 H+
   catalysed by: LhpG; α-ketoglutarate semialdehyde dehydrogenase; α-ketoglutarate semialdehyde dehydrogenase (D-glucarate-induced isozyme)

This is the pathway D-galacturonate degradation II

Identifier: PWY-6486
